# DDX1
Type: protein
Organism: Homo sapiens
Identifier: Q92499
Protein name: ATP-dependent RNA helicase DDX1

Curated causal relations that act on it:
- Viral_dsRNA (stimulus) up-regulates DDX1 (indirect).
  Evidence (PMID 21703541; Mus musculus): We demonstrated here that DDX1-DDX21-DHX36 represents a dsRNA sensor that uses the adaptor molecule TRIF to activate the NF-κB pathway and type I IFN responses in dendritic cells. Our study suggests that the DDX1-DDX21-DHX36 complex represents this missing poly I:C sensor, which uses DDX1 to bind poly I:C and uses DDX21 and DXH36 to bind TRIF. Poly I:C is a synthetic form of RNA that mimics double-stranded viral RNA.